# SPO11 DNA endo-reduplication complex
Organism: Arabidopsis thaliana
Complex Portal accession: CPX-26662
Also called: Topoisomerase complex; RHL2-HYP6 complex; BIN5-BIN3 complex; SPO11-3-RHL3 complex; DNA Topoisomerase IV complex
Assembly: Heterotetramer

Involved in chromatin organization and endoreduplication in somatic cells, with the latter process contributing to both the increase in level as well as variation in nuclear ploidy levels. Complex plays crucial roles in plant growth and development, including cell-elongation processes mediated by brassinosteroids.

Gene Ontology: chromosome (GO:0005694); DNA topoisomerase type II (double strand cut, ATP-hydrolyzing) activity (GO:0003918); DNA endoreduplication (GO:0042023); DNA topoisomerase type II (double strand cut, ATP-hydrolyzing) complex (GO:0009330)

Components:
magnesium(2+) (CHEBI:18420), 2 copies
TOP6B (DNA topoisomerase 6 subunit B, UniProt Q9C5V6), 2 copies
TOP6A (DNA topoisomerase 6 subunit A, UniProt Q9LZ03), 2 copies

EC: 5.6.2.2
Evidence: biological system reconstruction evidence based on inference from background scientific knowledge used in manual assertion (ECO:0005547)
References: PMID 17018031, PMID 17965269, PMID 12119417, PMID 12401175